Reaction: H2O + Guanosine 3',5'-bis(diphosphate) <-> Diphosphate + GDP (SABIO-RK)

Mycobacterium tuberculosis: guanosine-3',5'-bis(diphosphate) 3'-diphosphatase (EC 3.1.7.2), relA (P9WHG9). Source: Differential regulation of opposing RelMtb activities by the aminoacylation state of a tRNA.ribosome.mRNA.RelMtb complex (PMID 10995231).
  H2O + Guanosine 3',5'-bis(diphosphate) => Diphosphate + GDP; cofactor Mn2+; rate law Michaelis-Menten; recombinant; pH 8, 30 °C; Km(Guanosine 3',5'-bis(diphosphate)) 0.00041 ± 6e-05 M, concentration(unknown compound) 2e-07 M, kcat/Km(Guanosine 3',5'-bis(diphosphate)) 7240 M^-1 s^-1, kcat 2.97 ± 0.32 s^-1
  H2O + Guanosine 3',5'-bis(diphosphate) => Diphosphate + GDP; activated by tRNA; cofactor Mg2+; rate law Michaelis-Menten; recombinant; pH 8, 30 °C; concentration(unknown compound) 2e-07 M, kcat 1.41 ± 0.25 s^-1, kcat/Km(Guanosine 3',5'-bis(diphosphate)) 1250 M^-1 s^-1, Km(Guanosine 3',5'-bis(diphosphate)) 0.00113 ± 0.00014 M
  Guanosine 3',5'-bis(diphosphate) + H2O => GDP + Diphosphate; activated by tRNA; cofactor Mg2+; rate law Michaelis-Menten; recombinant; pH 8, 30 °C; concentration(unknown compound) 2e-07 M, kcat 2.68 ± 0.41 s^-1, Km(Guanosine 3',5'-bis(diphosphate)) 0.00052 ± 8e-05 M, kcat/Km(Guanosine 3',5'-bis(diphosphate)) 5150 M^-1 s^-1
  Guanosine 3',5'-bis(diphosphate) + H2O => Diphosphate + GDP; activated by mRNA, Ribosome, tRNA; cofactor Mg2+; rate law Michaelis-Menten; recombinant; pH 8, 30 °C; concentration(unknown compound) 2e-07 M, kcat/Km(Guanosine 3',5'-bis(diphosphate)) 980 M^-1 s^-1, Km(Guanosine 3',5'-bis(diphosphate)) 0.00133 ± 0.00015 M, kcat 1.3 ± 0.25 s^-1
  H2O + Guanosine 3',5'-bis(diphosphate) => Diphosphate + GDP; activated by tRNA, mRNA, Ribosome; cofactor Mg2+; rate law Michaelis-Menten; recombinant; pH 8, 30 °C; concentration(unknown compound) 2e-07 M, kcat/Km(Guanosine 3',5'-bis(diphosphate)) 5050 M^-1 s^-1, kcat 2.98 ± 0.35 s^-1, Km(Guanosine 3',5'-bis(diphosphate)) 0.00059 ± 0.00011 M